# (4R,8Z)-4-Hydroxysphing-8-enine ceramide
KEGG compound C21025

Properties:
- Formula: C19H36NO4R

Reactions:
- Phytoceramide + 2 Ferrocytochrome b5 + Oxygen + 2 H+ <=> (4R,8Z)-4-Hydroxysphing-8-enine ceramide + 2 Ferricytochrome b5 + 2 H2O (R11010, EC 1.14.19.29)

Comment:
- Generic compound in reaction hierarchy

Cross-references:
- PubChem: 254741479
